Curated chemical-gene interactions, Comparative Toxicogenomics Database
Organism: Mus musculus

Effects on cell and tissue processes:
- [Heroin affects prostaglandin metabolic process] which results in decreased abundance of the compound, in Liver (PMID 36502556)
- [Sodium Selenite results in increased prostaglandin metabolic process] which results in increased abundance of the compound, in Plasma (PMID 25187657)

Compound: 15-keto-13,14-dihydroprostaglandin E2 (MeSH C025087)
